AKT(PKB)-FOXO signaling ( Insulin receptor signaling (Mammal) )

Organism: Homo sapiens
Source: INOH (Pathway Commons 12) MI0034515

Evidence (PubMed): 16998828, 17097148

Child pathways:
- Gene expression of MAFbx by FOXO ( Insulin receptor signaling (Mammal) )
- Negative regulation of gene expression ( Insulin receptor signaling (Mammal) )

Members (sub-pathways included) (10): AKT1, AKT2, AKT3, FOXO1, FOXO3, FOXO4, FOXO6, IGS_0000040, IGS_0000056, IMR_0001980